Primary mechanisms through which gut microbiota modulators regulate metabolism, intestinal barrier function, and inflammation in type 2 diabetes mellitus (T2DM) are multifaceted
Targeted Therapy for Gut Microbiota: Candidates for a Novel Strategy to Ameliorate Type 2 Diabetes Mellitus. Jiangyan Wang, et al. Microb Biotechnol. 2025 Dec;18(12). PMC12703821, F2

The primary mechanisms through which gut microbiota modulators regulate metabolism, intestinal barrier function, and inflammation in type 2 diabetes mellitus (T2DM) are multifaceted. Gut microbiota modulators directly ameliorate T2DM by modulating the abundance of beneficial and harmful bacteria. An increase in beneficial bacteria enhances the intestinal barrier by stimulating mucin secretion in goblet cells and promoting the expression of tight junction proteins via the p38 MAPK pathway. Concurrently, signaling pathways such as RLRs and TLRs are inhibited, which in turn suppresses the inflammatory response. EVs, Extracellular vesicles; LPS, Lipopolysaccharide; MAPK, mitogen‐activated protein kinase; RLRs, retinoic acid‐inducible gene‐I‐like receptors; TLRs, Toll‐like receptors; ZO‐1, zonula occludens‐1

Possible Homo sapiens genes, matched automatically to the figure's text: IRF6, RIGI, DHX58, IFIH1, NFKB1, CRK, MAPK14, MAPK1, AIMP2, GRAP2, AHSA1, POLDIP2, MAPK11, MAPK12, MAPK13, MAPK3, MAPK8, MAPK9, MAPK10, ARID3A
